RHEA:51104: (7Z,10Z,13Z,16Z,19Z)-docosapentaenoate + reduced [NADPH--hemoprotein reductase] + O2 = 13,14-epoxy-(7Z,10Z,16Z,19Z)-docosatetraenoate + oxidized [NADPH--hemoprotein reductase] + H2O + H(+)

Left side:
- (7Z,10Z,13Z,16Z,19Z)-docosapentaenoate: CHEBI:77224; formula C22H33O2, charge -1; SMILES CC/C=C\C/C=C\C/C=C\C/C=C\C/C=C\CCCCCC(=O)[O-]
- reduced [NADPH--hemoprotein reductase]: GENERIC:11964; reactive part FMNH2 (CHEBI:57618)
- O2 [dioxygen]: CHEBI:15379; formula O2, charge 0; SMILES O=O
Right side:
- 13,14-epoxy-(7Z,10Z,16Z,19Z)-docosatetraenoate [(7Z,10Z,16Z,19Z)-13,14-epoxydocosatetraenoate]: CHEBI:133937; formula C22H33O3, charge -1; SMILES CC/C=C\C/C=C\CC1OC1C/C=C\C/C=C\CCCCCC(=O)[O-]
- oxidized [NADPH--hemoprotein reductase]: GENERIC:11965; reactive part FMN (CHEBI:58210)
- H2O [water]: CHEBI:15377; formula H2O, charge 0; SMILES O
- H(+) [hydron]: CHEBI:15378; formula H, charge 1; SMILES [H+]
Reaction SMILES (left to right): CC/C=C\C/C=C\C/C=C\C/C=C\C/C=C\CCCCCC(=O)[O-].CC1=C(C)C=C2C(=C1)NC1=C(NC(=O)NC1=O)N2C[C@H](O)[C@H](O)[C@H](O)COP(=O)([O-])[O-].O=O>>CC/C=C\C/C=C\CC1OC1C/C=C\C/C=C\CCCCCC(=O)[O-].CC1=C(C)C=C2C(=C1)/N=C1/C(=O)[N-]C(=O)N=C1N2C[C@H](O)[C@H](O)[C@H](O)COP(=O)([O-])[O-].[H]O[H].[H+]
Status: approved, chemically balanced.

Enzymes curated in Swiss-Prot (2 proteins, 1 organisms):
- Homo sapiens (Human): CYP4F8, Cytochrome P450 4F8 (P98187; physiological direction left-to-right; experimental; PMID:16112640); CYP4F12, Cytochrome P450 4F12 (Q9HCS2; physiological direction left-to-right; experimental; PMID:16112640)

Literature: PMID:16112640
